LINC01278 (Homo sapiens): relations recorded in Comparative Toxicogenomics Database

LINC01278 is affected by Lactic Acid [PMID 30851411]; acrolein [PMID 32699268]; aflatoxin B1 [PMID 27153756]; alpha-pinene [PMID 32699268]; amphotericin B [PMID 28534445]; benzo[a]pyrene [PMID 27901495]; cyclosporin A [PMID 27989131]; dicrotophos [PMID 28302478]; doxorubicin [PMID 29803840]; methylparaben [PMID 31745603]; ozone [PMID 32699268]; sodium arsenite [PMID 34032870]; temozolomide [PMID 31758290]; valproic acid [PMID 29154799]; volatile organic compound [PMID 32699268].